Bisacodyl (JP19/USP/INN)
KEGG drug D00245
Also called: Dulcolax (TN)

Properties:
* Formula: C22H19NO4
* Exact mass: 361.1314
* Mol weight: 361.39

Efficacy:
* Laxative (suppository)

Class:
* Gastrointestinal agent
* DG01770  Laxative

Classification:
* Anatomical Therapeutic Chemical (ATC) classification > A ALIMENTARY TRACT AND METABOLISM > A06 DRUGS FOR CONSTIPATION > A06A DRUGS FOR CONSTIPATION > A06AB Contact laxatives > A06AB02 Bisacodyl
* Anatomical Therapeutic Chemical (ATC) classification > A ALIMENTARY TRACT AND METABOLISM > A06 DRUGS FOR CONSTIPATION > A06A DRUGS FOR CONSTIPATION > A06AG Enemas > A06AG02 Bisacodyl
* Therapeutic category of drugs in Japan > 2  Agents affecting individual organs > 23  Digestive organ agents > 235  Purgatives, clysters > 2359  Others
* Classification of Japanese OTC drugs > Agents for digestive organs > 17 Cathartics
* Classification of Japanese OTC drugs > Agents for digestive organs > 18 Enema
* Risk category of Japanese OTC drugs > Second-class OTC drugs > Inorganic and organic chemicals > Bisacodyl
* Drug groups > Gastrointestinal agent > DG01770  Laxative > DG00069  Bisacodyl
* Drugs listed in the Japanese Pharmacopoeia > Chemicals

Comment:
* Therapeutic category: 2359
* ATC code: A06AB02 A06AG02
* Chemical structure group: DG00069
* Product (DG00069): D00245<JP>

Cross-references:
* CAS: 603-50-9
* PubChem: 7847311
* ChEBI: 3125
* LigandBox: D00245
* J-GLOBAL: J3.307C
